Organism: Staphylococcus epidermidis (strain ATCC 35984 / DSM 28319 / BCRC 17069 / CCUG 31568 / BM 3577 / RP62A)

Sub-pathway: betaine aldehyde from choline (cytochrome c reductase route)
Step 1 of 1: Oxygen-dependent choline dehydrogenase, gene betA (SERP2176), UniProt Q5HL11, EC 1.1.99.1, 1.2.1.8
  choline + A = betaine aldehyde + AH2 [RHEA:17433]
  betaine aldehyde + NAD(+) + H2O = glycine betaine + NADH + 2 H(+) [RHEA:15305]
  Cofactors: FAD
  Evidence for the pathway: by sequence model

Pathway: betaine biosynthesis via choline pathway (amine and polyamine biosynthesis) in Staphylococcus epidermidis (strain ATCC 35984 / DSM 28319 / BCRC 17069 / CCUG 31568 / BM 3577 / RP62A).
